# YfiA regulon

Organism: Bacillus subtilis 168
Source: DBTBS 4.1
Positions: relative to the transcription start

Activated targets (1):
Operon malA-yfiA-malP
  - malA, 6-phospho-alpha-glucosidase: SigA promoter, Yamamoto H, et al. (2001): RG PE

Factor type: RpiR family
